wnt pathway
Organism: Homo sapiens
Source: ICELLNET, functional category of intercellular communication
Parent category: ligand

Members (22):
1. NAP1L1, RSPO1, RSPO2, RSPO3, RSPO4, SOST, WNT1, WNT10A, WNT10B, WNT2, WNT2B, WNT3, WNT3A, WNT4, WNT5A, WNT5B, WNT7A, WNT7B, WNT8A, WNT8B, WNT9A, WNT9B